Pathway: IMP biosynthesis via de novo pathway
Organism: Burkholderia ambifaria (strain MC40-6)

Class: Purine metabolism

Sub-pathway: 5-amino-1-(5-phospho-D-ribosyl)imidazole from N(2)-formyl-N(1)-(5-phospho-D-ribosyl)glycinamide
Step 2 of 2: Phosphoribosylformylglycinamidine cyclo-ligase, gene purM (BamMC406_0680), UniProt B1YTV3, EC 6.3.3.1
  2-formamido-N(1)-(5-O-phospho-beta-D-ribosyl)acetamidine + ATP = 5-amino-1-(5-phospho-beta-D-ribosyl)imidazole + ADP + phosphate + H(+) [RHEA:23032]
  Location: Cytoplasm
  Evidence for the pathway: by sequence model

Sub-pathway: 5-formamido-1-(5-phospho-D-ribosyl)imidazole-4-carboxamide from 5-amino-1-(5-phospho-D-ribosyl)imidazole-4-carboxamide (10-formyl THF route)
Step 1 of 1: Bifunctional purine biosynthesis protein PurH, gene purH (BamMC406_0610), UniProt B1YTE2, EC 2.1.2.3, 3.5.4.10
  (6R)-10-formyltetrahydrofolate + 5-amino-1-(5-phospho-beta-D-ribosyl)imidazole-4-carboxamide = 5-formamido-1-(5-phospho-D-ribosyl)imidazole-4-carboxamide + (6S)-5,6,7,8-tetrahydrofolate [RHEA:22192]
  IMP + H2O = 5-formamido-1-(5-phospho-D-ribosyl)imidazole-4-carboxamide [RHEA:18445]
  Evidence for the pathway: by sequence model

Sub-pathway: IMP from 5-formamido-1-(5-phospho-D-ribosyl)imidazole-4-carboxamide
Step 1 of 1: Bifunctional purine biosynthesis protein PurH, gene purH (BamMC406_0610), UniProt B1YTE2, EC 2.1.2.3, 3.5.4.10
  (6R)-10-formyltetrahydrofolate + 5-amino-1-(5-phospho-beta-D-ribosyl)imidazole-4-carboxamide = 5-formamido-1-(5-phospho-D-ribosyl)imidazole-4-carboxamide + (6S)-5,6,7,8-tetrahydrofolate [RHEA:22192]
  IMP + H2O = 5-formamido-1-(5-phospho-D-ribosyl)imidazole-4-carboxamide [RHEA:18445]
  Evidence for the pathway: by sequence model
